Aspects of PRLR signaling as related to mammary gland function
The Role of Prolactin in Mammary Carcinoma. CHARLES V. CLEVENGER, et al. Endocr Rev. ;24(1):1-27. PMC1698952, Fig. 4

Aspects of PRLR signaling as related to mammary gland function. Relationships between some of the salient PRLR-associated transduction cascades are demonstrated. PRL-induced receptor dimerization induces the association of the Jak2 kinase, resulting in the activation of Jak2, PRLR phosphorylation, and the association and phosphorylation of Stat5. This triggers Stat5 dimerization and nuclear translocation and events necessary for PRL-triggered mammary differentiation. Signaling through the SHC/GRB2/Ras/Raf/MEK/MAPK pathway also directly stimulates proliferation and modulates Stat activity. Furthermore, the complex between the Tec tyrosine kinase and the Vav family of guanine nucleotide exchange factors also inducibly associates with ligand-bound PRLR. This results in the exchange of GDP for GTP on the small G protein Rac, resulting in its activation and stimulation of cellular motility. Activation of Tec and the kinase Akt are directly tied to the PRL-induced activation of PI3K. The phosphatase SHP-2 also associates with the PRLR and potentiates its activity.

Automatic matches of the figure's words to Homo sapiens gene names (unchecked): PRLR, PRL, TEC, JAK2, SRC, IRS1, GRB2
